Organism: Bothrops jararacussu
EC: 3.4.21.-
Specific function: Thrombin-like serine protease which cleaves specifically the Aalpha chain of human fibrinogen (FGA) to release fibrinopeptide A. Also cleaves rapidly the Bbeta chain of human fibrinogen (FGB). Is selective for Arg over Lys at position 1 of the tripeptide substrates.

Associated metabolites
Tripeptide

Gene Ontology
Cellular component: extracellular region
Molecular function: serine-type peptidase activity; toxin activity

References
PMID 17433397, PMID 15994137, PMID 18069115

Protein: Thrombin-like enzyme BJ-48 (UniProt P0DJF0, HMDBP13527); also called SVTLE BJ-48, Fibrinogen-clotting enzyme, Snake venom serine protease, SVSP